Pathway: NAD(+) biosynthesis
Organism: Treponema pallidum (strain DSM 117211 / Nichols)

Class: Cofactor biosynthesis

Sub-pathway: deamido-NAD(+) from nicotinate D-ribonucleotide
Step 1 of 1: Probable nicotinate-nucleotide adenylyltransferase, gene nadD (TP_0741), UniProt O83723, EC 2.7.7.18
  nicotinate beta-D-ribonucleotide + ATP + H(+) = deamido-NAD(+) + diphosphate [RHEA:22860]
  Function: Catalyzes the reversible adenylation of nicotinate mononucleotide (NaMN) to nicotinic acid adenine dinucleotide (NaAD).

Sub-pathway: NAD(+) from deamido-NAD(+) (L-Gln route)
Step 1 of 1: Putative glutamine-dependent NAD(+) synthetase, gene nadE (TP_0780), UniProt O83759, EC 6.3.5.1
  deamido-NAD(+) + L-glutamine + ATP + H2O = L-glutamate + AMP + diphosphate + NAD(+) + H(+) [RHEA:24384]
  Function: Catalyzes the ATP-dependent amidation of deamido-NAD to form NAD.
  Evidence for the pathway: by similarity
